Ionomycin (part 12 of 18)
Oryctolagus cuniculus, Comparative Toxicogenomics Database, MeSH D015759

- [Tetradecanoylphorbol Acetate co-treated with Ionomycin] results in decreased expression of PARP14 mRNA (PMID 25613284)
- [Tetradecanoylphorbol Acetate co-treated with Ionomycin] results in increased expression of PARP2 mRNA (PMID 25613284)
- [Tetradecanoylphorbol Acetate co-treated with Ionomycin] results in decreased expression of PARP4 mRNA (PMID 25613284)
- [Tetradecanoylphorbol Acetate co-treated with Ionomycin] results in increased expression of PARP8 mRNA (PMID 25613284)
- [Tetradecanoylphorbol Acetate co-treated with Ionomycin] results in decreased expression of PARP9 mRNA (PMID 25613284)
- [Tetradecanoylphorbol Acetate co-treated with Ionomycin] results in increased expression of PARS2 mRNA (PMID 25613284)
- [Tetradecanoylphorbol Acetate co-treated with Ionomycin] results in decreased expression of PARVG mRNA (PMID 25613284)
- [Tetradecanoylphorbol Acetate co-treated with Ionomycin] results in increased expression of PATL1 mRNA (PMID 25613284)
- [Tetradecanoylphorbol Acetate co-treated with Ionomycin] results in decreased expression of PAWR mRNA (PMID 25613284)
- [Tetradecanoylphorbol Acetate co-treated with Ionomycin] results in decreased expression of PAX5 mRNA (PMID 25613284)
- [Tetradecanoylphorbol Acetate co-treated with Ionomycin] results in increased expression of PBDC1 mRNA (PMID 25613284)
- [Tetradecanoylphorbol Acetate co-treated with Ionomycin] affects the expression of PBK mRNA (PMID 25613284)
- [Tetradecanoylphorbol Acetate co-treated with Ionomycin] results in decreased expression of PBXIP1 mRNA (PMID 25613284)
- [Tetradecanoylphorbol Acetate co-treated with Ionomycin] results in decreased expression of PCBD2 mRNA (PMID 25613284)
- [Tetradecanoylphorbol Acetate co-treated with Ionomycin] results in increased expression of PCBP1 mRNA (PMID 25613284)
- [Tetradecanoylphorbol Acetate co-treated with Ionomycin] results in increased expression of PCBP2 mRNA (PMID 25613284)
- [Tetradecanoylphorbol Acetate co-treated with Ionomycin] results in increased expression of PCBP3 mRNA (PMID 25613284)
- [Tetradecanoylphorbol Acetate co-treated with Ionomycin] results in increased expression of PCCB mRNA (PMID 25613284)
- [Tetradecanoylphorbol Acetate co-treated with Ionomycin] results in increased expression of PCDH17 mRNA (PMID 25613284)
- [Tetradecanoylphorbol Acetate co-treated with Ionomycin] results in decreased expression of PCED1B mRNA (PMID 25613284)
- [Tetradecanoylphorbol Acetate co-treated with Ionomycin] results in increased expression of PCGF2 mRNA (PMID 25613284)
- [Tetradecanoylphorbol Acetate co-treated with Ionomycin] results in increased expression of PCGF6 mRNA (PMID 25613284)
- [Tetradecanoylphorbol Acetate co-treated with Ionomycin] results in increased expression of PCID2 mRNA (PMID 25613284)
- [Tetradecanoylphorbol Acetate co-treated with Ionomycin] results in increased expression of PCLAF mRNA (PMID 25613284)
- [Tetradecanoylphorbol Acetate co-treated with Ionomycin] results in increased expression of PCMT1 mRNA (PMID 25613284)
- [Tetradecanoylphorbol Acetate co-treated with Ionomycin] results in decreased expression of PCMTD1 mRNA (PMID 25613284)
- [Tetradecanoylphorbol Acetate co-treated with Ionomycin] results in decreased expression of PCMTD2 mRNA (PMID 25613284)
- [Tetradecanoylphorbol Acetate co-treated with Ionomycin] results in increased expression of PCNA mRNA (PMID 25613284)
- [Tetradecanoylphorbol Acetate co-treated with Ionomycin] results in increased expression of PCNP mRNA (PMID 25613284)
- [Tetradecanoylphorbol Acetate co-treated with Ionomycin] results in decreased expression of PCNT mRNA (PMID 25613284)
- [Tetradecanoylphorbol Acetate co-treated with Ionomycin] results in decreased expression of PCNX1 mRNA (PMID 25613284)
- [Tetradecanoylphorbol Acetate co-treated with Ionomycin] results in decreased expression of PCSK7 mRNA (PMID 25613284)
- [Tetradecanoylphorbol Acetate co-treated with Ionomycin] results in increased expression of PDAP1 mRNA (PMID 25613284)
- [Tetradecanoylphorbol Acetate co-treated with Ionomycin] results in increased expression of PDCD10 mRNA (PMID 25613284)
- [Tetradecanoylphorbol Acetate co-treated with Ionomycin] results in increased expression of PDCD2L mRNA (PMID 25613284)
- [Tetradecanoylphorbol Acetate co-treated with Ionomycin] results in decreased expression of PDCD4 mRNA (PMID 25613284)
- [Tetradecanoylphorbol Acetate co-treated with Ionomycin] results in increased expression of PDCD5 mRNA (PMID 25613284)
- [Tetradecanoylphorbol Acetate co-treated with Ionomycin] results in increased expression of PDCD6 mRNA (PMID 25613284)
- [Tetradecanoylphorbol Acetate co-treated with Ionomycin] results in decreased expression of PDE3B mRNA (PMID 25613284)
- [Tetradecanoylphorbol Acetate co-treated with Ionomycin] results in decreased expression of PDE4B mRNA (PMID 25613284)
- [Tetradecanoylphorbol Acetate co-treated with Ionomycin] results in decreased expression of PDE4D mRNA (PMID 25613284)
- [Tetradecanoylphorbol Acetate co-treated with Ionomycin] results in decreased expression of PDE5A mRNA (PMID 25613284)
- [Tetradecanoylphorbol Acetate co-treated with Ionomycin] results in increased expression of PDGFD mRNA (PMID 25613284)
- [Tetradecanoylphorbol Acetate co-treated with Ionomycin] results in decreased expression of PDGFRL mRNA (PMID 25613284)
- [Tetradecanoylphorbol Acetate co-treated with Ionomycin] results in increased expression of PDHX mRNA (PMID 25613284)
- [Tetradecanoylphorbol Acetate co-treated with Ionomycin] results in decreased expression of PDIA3 mRNA (PMID 25613284)
- [Tetradecanoylphorbol Acetate co-treated with Ionomycin] results in increased expression of PDIA6 mRNA (PMID 25613284)
- [Tetradecanoylphorbol Acetate co-treated with Ionomycin] results in decreased expression of PDK1 mRNA (PMID 25613284)
- [Tetradecanoylphorbol Acetate co-treated with Ionomycin] results in increased expression of PDLIM5 mRNA (PMID 25613284)
- [Tetradecanoylphorbol Acetate co-treated with Ionomycin] results in decreased expression of PDLIM7 mRNA (PMID 25613284)
- [Tetradecanoylphorbol Acetate co-treated with Ionomycin] results in increased expression of PDP1 mRNA (PMID 25613284)
- [Tetradecanoylphorbol Acetate co-treated with Ionomycin] results in decreased expression of PDPN mRNA (PMID 25613284)
- [Tetradecanoylphorbol Acetate co-treated with Ionomycin] affects the expression of PDPR mRNA (PMID 25613284)
- [Tetradecanoylphorbol Acetate co-treated with Ionomycin] results in increased expression of PDRG1 mRNA (PMID 25613284)
- [Tetradecanoylphorbol Acetate co-treated with Ionomycin] results in decreased expression of PDS5B mRNA (PMID 25613284)
- [Tetradecanoylphorbol Acetate co-treated with Ionomycin] affects the expression of PDSS2 mRNA (PMID 25613284)
- [Tetradecanoylphorbol Acetate co-treated with Ionomycin] results in increased expression of PDZD11 mRNA (PMID 25613284)
- [Tetradecanoylphorbol Acetate co-treated with Ionomycin] results in decreased expression of PEA15 mRNA (PMID 25613284)
- [Tetradecanoylphorbol Acetate co-treated with Ionomycin] results in increased expression of PEA15 mRNA (PMID 25613284)
- [Tetradecanoylphorbol Acetate co-treated with Ionomycin] affects the expression of PEBP1 mRNA (PMID 25613284)
- [Tetradecanoylphorbol Acetate co-treated with Ionomycin] results in decreased expression of PECAM1 mRNA (PMID 25613284)
- [Tetradecanoylphorbol Acetate co-treated with Ionomycin] results in decreased expression of PELI1 mRNA (PMID 25613284)
- [Tetradecanoylphorbol Acetate co-treated with Ionomycin] affects the expression of PELP1 mRNA (PMID 25613284)
- [Tetradecanoylphorbol Acetate co-treated with Ionomycin] results in decreased expression of PEPD mRNA (PMID 25613284)
- [Tetradecanoylphorbol Acetate co-treated with Ionomycin] results in increased expression of PER2 mRNA (PMID 25613284)
- [Tetradecanoylphorbol Acetate co-treated with Ionomycin] results in increased expression of PES1 mRNA (PMID 25613284)
- [Tetradecanoylphorbol Acetate co-treated with Ionomycin] affects the expression of PEX2 mRNA (PMID 25613284)
- [Tetradecanoylphorbol Acetate co-treated with Ionomycin] results in decreased expression of PEX26 mRNA (PMID 25613284)
- [Tetradecanoylphorbol Acetate co-treated with Ionomycin] results in increased expression of PEX3 mRNA (PMID 25613284)
- [Tetradecanoylphorbol Acetate co-treated with Ionomycin] results in increased expression of PEX5 mRNA (PMID 25613284)
- [Tetradecanoylphorbol Acetate co-treated with Ionomycin] results in increased expression of PEX6 mRNA (PMID 25613284)
- [Tetradecanoylphorbol Acetate co-treated with Ionomycin] results in decreased expression of PEX7 mRNA (PMID 25613284)
- [Tetradecanoylphorbol Acetate co-treated with Ionomycin] results in increased expression of PFAS mRNA (PMID 25613284)
- [Tetradecanoylphorbol Acetate co-treated with Ionomycin] results in increased expression of PFDN2 mRNA (PMID 25613284)
- [Tetradecanoylphorbol Acetate co-treated with Ionomycin] results in increased expression of PFDN4 mRNA (PMID 25613284)
- [Tetradecanoylphorbol Acetate co-treated with Ionomycin] results in increased expression of PFDN6 mRNA (PMID 25613284)
- [Tetradecanoylphorbol Acetate co-treated with Ionomycin] results in decreased expression of PFKFB4 mRNA (PMID 25613284)
- [Tetradecanoylphorbol Acetate co-treated with Ionomycin] results in increased expression of PFKM mRNA (PMID 25613284)
- [Tetradecanoylphorbol Acetate co-treated with Ionomycin] results in increased expression of PFKP mRNA (PMID 25613284)
- [Tetradecanoylphorbol Acetate co-treated with Ionomycin] results in decreased expression of PFN1 mRNA (PMID 25613284)
- [Tetradecanoylphorbol Acetate co-treated with Ionomycin] results in decreased expression of PFN2 mRNA (PMID 25613284)
- [Tetradecanoylphorbol Acetate co-treated with Ionomycin] results in decreased expression of PFN4 mRNA (PMID 25613284)
- [Tetradecanoylphorbol Acetate co-treated with Ionomycin] results in increased expression of PGAM1 mRNA (PMID 25613284)
- [Tetradecanoylphorbol Acetate co-treated with Ionomycin] results in decreased expression of PGD mRNA (PMID 25613284)
- [Tetradecanoylphorbol Acetate co-treated with Ionomycin] results in decreased expression of PGGT1B mRNA (PMID 25613284)
- [Tetradecanoylphorbol Acetate co-treated with Ionomycin] results in decreased expression of PGLYRP1 mRNA (PMID 25613284)
- [Tetradecanoylphorbol Acetate co-treated with Ionomycin] results in decreased expression of PGLYRP2 mRNA (PMID 25613284)
- [Tetradecanoylphorbol Acetate co-treated with Ionomycin] results in decreased expression of PGM2L1 mRNA (PMID 25613284)
- [Tetradecanoylphorbol Acetate co-treated with Ionomycin] results in increased expression of PGS1 mRNA (PMID 25613284)
- [Tetradecanoylphorbol Acetate co-treated with Ionomycin] results in increased expression of PHB1 mRNA (PMID 25613284)
- [Tetradecanoylphorbol Acetate co-treated with Ionomycin] results in increased expression of PHB2 mRNA (PMID 25613284)
- [Tetradecanoylphorbol Acetate co-treated with Ionomycin] results in decreased expression of PHC2 mRNA (PMID 25613284)
- [Tetradecanoylphorbol Acetate co-treated with Ionomycin] results in decreased expression of PHF1 mRNA (PMID 25613284)
- [Tetradecanoylphorbol Acetate co-treated with Ionomycin] results in decreased expression of PHF11 mRNA (PMID 25613284)
- [Tetradecanoylphorbol Acetate co-treated with Ionomycin] results in decreased expression of PHF12 mRNA (PMID 25613284)
- [Tetradecanoylphorbol Acetate co-treated with Ionomycin] results in decreased expression of PHF14 mRNA (PMID 25613284)
- [Tetradecanoylphorbol Acetate co-treated with Ionomycin] results in decreased expression of PHF21B mRNA (PMID 25613284)
- [Tetradecanoylphorbol Acetate co-treated with Ionomycin] results in decreased expression of PHF23 mRNA (PMID 25613284)
- [Tetradecanoylphorbol Acetate co-treated with Ionomycin] results in decreased expression of PHF3 mRNA (PMID 25613284)
- [Tetradecanoylphorbol Acetate co-treated with Ionomycin] results in increased expression of PHF5A mRNA (PMID 25613284)
- [Tetradecanoylphorbol Acetate co-treated with Ionomycin] results in increased expression of PHF6 mRNA (PMID 25613284)
- [Tetradecanoylphorbol Acetate co-treated with Ionomycin] results in increased expression of PHGDH mRNA (PMID 25613284)
- [Tetradecanoylphorbol Acetate co-treated with Ionomycin] results in decreased expression of PHIP mRNA (PMID 25613284)
- [Tetradecanoylphorbol Acetate co-treated with Ionomycin] results in increased expression of PHKA1 mRNA (PMID 25613284)
- [Tetradecanoylphorbol Acetate co-treated with Ionomycin] affects the expression of PHKB mRNA (PMID 25613284)
- [Tetradecanoylphorbol Acetate co-treated with Ionomycin] results in decreased expression of PHKG2 mRNA (PMID 25613284)
- [Tetradecanoylphorbol Acetate co-treated with Ionomycin] results in increased expression of PHLDA1 mRNA (PMID 25613284)
- [Tetradecanoylphorbol Acetate co-treated with Ionomycin] results in increased expression of PHLPP1 mRNA (PMID 25613284)
- [Tetradecanoylphorbol Acetate co-treated with Ionomycin] results in decreased expression of PHTF1 mRNA (PMID 25613284)
- [Tetradecanoylphorbol Acetate co-treated with Ionomycin] results in decreased expression of PHYKPL mRNA (PMID 25613284)
- [Tetradecanoylphorbol Acetate co-treated with Ionomycin] results in increased expression of PI4K2A mRNA (PMID 25613284)
- [Tetradecanoylphorbol Acetate co-treated with Ionomycin] results in decreased expression of PI4KB mRNA (PMID 25613284)
- [Tetradecanoylphorbol Acetate co-treated with Ionomycin] results in decreased expression of PIAS1 mRNA (PMID 25613284)
- [Tetradecanoylphorbol Acetate co-treated with Ionomycin] results in decreased expression of PIAS3 mRNA (PMID 25613284)
- [Tetradecanoylphorbol Acetate co-treated with Ionomycin] results in decreased expression of PIBF1 mRNA (PMID 25613284)
- [Tetradecanoylphorbol Acetate co-treated with Ionomycin] results in decreased expression of PID1 mRNA (PMID 25613284)
- [Tetradecanoylphorbol Acetate co-treated with Ionomycin] affects the expression of PIGF mRNA (PMID 25613284)
- [Tetradecanoylphorbol Acetate co-treated with Ionomycin] results in decreased expression of PIGG mRNA (PMID 25613284)
- [Tetradecanoylphorbol Acetate co-treated with Ionomycin] results in decreased expression of PIGK mRNA (PMID 25613284)
- [Tetradecanoylphorbol Acetate co-treated with Ionomycin] results in increased expression of PIGQ mRNA (PMID 25613284)
- [Tetradecanoylphorbol Acetate co-treated with Ionomycin] results in increased expression of PIGR mRNA (PMID 25613284)
- [Tetradecanoylphorbol Acetate co-treated with Ionomycin] results in decreased expression of PIGV mRNA (PMID 25613284)
- [Tetradecanoylphorbol Acetate co-treated with Ionomycin] results in decreased expression of PIK3C2B mRNA (PMID 25613284)
- [Tetradecanoylphorbol Acetate co-treated with Ionomycin] results in decreased expression of PIK3CD mRNA (PMID 25613284)
- [Tetradecanoylphorbol Acetate co-treated with Ionomycin] results in decreased expression of PIK3R1 mRNA (PMID 25613284)
- [Tetradecanoylphorbol Acetate co-treated with Ionomycin] results in decreased expression of PIK3R5 mRNA (PMID 25613284)
- [Tetradecanoylphorbol Acetate co-treated with Ionomycin] results in increased expression of PIM1 mRNA (PMID 25613284)
- [Tetradecanoylphorbol Acetate co-treated with Ionomycin] results in decreased expression of PINK1 mRNA (PMID 25613284)
- [Tetradecanoylphorbol Acetate co-treated with Ionomycin] results in increased expression of PINX1 mRNA (PMID 25613284)
- [Tetradecanoylphorbol Acetate co-treated with Ionomycin] results in increased expression of PIP5K1A mRNA (PMID 25613284)
- [Tetradecanoylphorbol Acetate co-treated with Ionomycin] results in decreased expression of PIR mRNA (PMID 25613284)
- [Tetradecanoylphorbol Acetate co-treated with Ionomycin] results in increased expression of PISD mRNA (PMID 25613284)
- [Tetradecanoylphorbol Acetate co-treated with Ionomycin] results in increased expression of PITPNB mRNA (PMID 25613284)
- [Tetradecanoylphorbol Acetate co-treated with Ionomycin] results in decreased expression of PITPNC1 mRNA (PMID 25613284)
- [Tetradecanoylphorbol Acetate co-treated with Ionomycin] results in increased expression of PITRM1 mRNA (PMID 25613284)
- [Tetradecanoylphorbol Acetate co-treated with Ionomycin] results in decreased expression of PJA2 mRNA (PMID 25613284)
- [Tetradecanoylphorbol Acetate co-treated with Ionomycin] affects the expression of PKM mRNA (PMID 25613284)
- [Tetradecanoylphorbol Acetate co-treated with Ionomycin] results in increased expression of PKMYT1 mRNA (PMID 25613284)
- [Tetradecanoylphorbol Acetate co-treated with Ionomycin] results in increased expression of PKNOX1 mRNA (PMID 25613284)
- [Tetradecanoylphorbol Acetate co-treated with Ionomycin] results in increased expression of PLA2G12A mRNA (PMID 25613284)
- [Tetradecanoylphorbol Acetate co-treated with Ionomycin] results in decreased expression of PLA2G4A mRNA (PMID 25613284)
- [Tetradecanoylphorbol Acetate co-treated with Ionomycin] results in decreased expression of PLA2G7 mRNA (PMID 25613284)
- [Tetradecanoylphorbol Acetate co-treated with Ionomycin] results in increased expression of PLAA mRNA (PMID 25613284)
- [Tetradecanoylphorbol Acetate co-treated with Ionomycin] results in decreased expression of PLAAT3 mRNA (PMID 25613284)
- [Tetradecanoylphorbol Acetate co-treated with Ionomycin] results in decreased expression of PLAC8 mRNA (PMID 25613284)
- [Tetradecanoylphorbol Acetate co-treated with Ionomycin] results in increased expression of PLAU mRNA (PMID 25613284)
- [Tetradecanoylphorbol Acetate co-treated with Ionomycin] results in decreased expression of PLAUR mRNA (PMID 25613284)
- [Tetradecanoylphorbol Acetate co-treated with Ionomycin] results in decreased expression of PLB1 mRNA (PMID 25613284)
- [Tetradecanoylphorbol Acetate co-treated with Ionomycin] results in decreased expression of PLBD2 mRNA (PMID 25613284)
- [Tetradecanoylphorbol Acetate co-treated with Ionomycin] results in decreased expression of PLCB2 mRNA (PMID 25613284)
- [Tetradecanoylphorbol Acetate co-treated with Ionomycin] results in decreased expression of PLCD3 mRNA (PMID 25613284)
- [Tetradecanoylphorbol Acetate co-treated with Ionomycin] results in increased expression of PLCG1 mRNA (PMID 25613284)
- [Tetradecanoylphorbol Acetate co-treated with Ionomycin] results in increased expression of PLEK mRNA (PMID 25613284)
- [Tetradecanoylphorbol Acetate co-treated with Ionomycin] results in decreased expression of PLEKHA2 mRNA (PMID 25613284)
- [Tetradecanoylphorbol Acetate co-treated with Ionomycin] results in decreased expression of PLEKHA3 mRNA (PMID 25613284)
- [Tetradecanoylphorbol Acetate co-treated with Ionomycin] results in decreased expression of PLEKHF2 mRNA (PMID 25613284)
- [Tetradecanoylphorbol Acetate co-treated with Ionomycin] results in decreased expression of PLEKHG3 mRNA (PMID 25613284)
- [Tetradecanoylphorbol Acetate co-treated with Ionomycin] results in decreased expression of PLEKHM1 mRNA (PMID 25613284)
- [Tetradecanoylphorbol Acetate co-treated with Ionomycin] affects the expression of PLEKHM2 mRNA (PMID 25613284)
- [Tetradecanoylphorbol Acetate co-treated with Ionomycin] results in decreased expression of PLEKHM3 mRNA (PMID 25613284)
- [Tetradecanoylphorbol Acetate co-treated with Ionomycin] results in decreased expression of PLEKHO1 mRNA (PMID 25613284)
- [Tetradecanoylphorbol Acetate co-treated with Ionomycin] results in decreased expression of PLET1 mRNA (PMID 25613284)
- [Tetradecanoylphorbol Acetate co-treated with Ionomycin] results in increased expression of PLGRKT mRNA (PMID 25613284)
- [Tetradecanoylphorbol Acetate co-treated with Ionomycin] results in decreased expression of PLIN2 mRNA (PMID 25613284)
- [Tetradecanoylphorbol Acetate co-treated with Ionomycin] affects the expression of PLK1 mRNA (PMID 25613284)
- [Tetradecanoylphorbol Acetate co-treated with Ionomycin] results in increased expression of PLK2 mRNA (PMID 25613284)
- [Tetradecanoylphorbol Acetate co-treated with Ionomycin] results in increased expression of PLK4 mRNA (PMID 25613284)
- [Tetradecanoylphorbol Acetate co-treated with Ionomycin] results in increased expression of PLOD2 mRNA (PMID 25613284)
- [Tetradecanoylphorbol Acetate co-treated with Ionomycin] results in decreased expression of PLTP mRNA (PMID 25613284)
- [Tetradecanoylphorbol Acetate co-treated with Ionomycin] results in decreased expression of PLXDC2 mRNA (PMID 25613284)
- [Tetradecanoylphorbol Acetate co-treated with Ionomycin] results in decreased expression of PLXNC1 mRNA (PMID 25613284)
- [Tetradecanoylphorbol Acetate co-treated with Ionomycin] results in increased expression of PMM1 mRNA (PMID 25613284)
- [Tetradecanoylphorbol Acetate co-treated with Ionomycin] results in increased expression of PMS1 mRNA (PMID 25613284)
- [Tetradecanoylphorbol Acetate co-treated with Ionomycin] results in decreased expression of PNOC mRNA (PMID 25613284)
- [Tetradecanoylphorbol Acetate co-treated with Ionomycin] results in increased expression of PNP mRNA (PMID 25613284)
- [Tetradecanoylphorbol Acetate co-treated with Ionomycin] results in decreased expression of PNPLA6 mRNA (PMID 25613284)
- [Tetradecanoylphorbol Acetate co-treated with Ionomycin] results in decreased expression of PNPLA8 mRNA (PMID 25613284)
- [Tetradecanoylphorbol Acetate co-treated with Ionomycin] results in increased expression of PNPT1 mRNA (PMID 25613284)
- [Tetradecanoylphorbol Acetate co-treated with Ionomycin] results in decreased expression of PNRC1 mRNA (PMID 25613284)
- [Tetradecanoylphorbol Acetate co-treated with Ionomycin] results in decreased expression of POGLUT1 mRNA (PMID 25613284)
- [Tetradecanoylphorbol Acetate co-treated with Ionomycin] results in increased expression of POGLUT2 mRNA (PMID 25613284)
- [Tetradecanoylphorbol Acetate co-treated with Ionomycin] results in increased expression of POLA1 mRNA (PMID 25613284)
- [Tetradecanoylphorbol Acetate co-treated with Ionomycin] results in increased expression of POLA2 mRNA (PMID 25613284)
- [Tetradecanoylphorbol Acetate co-treated with Ionomycin] results in increased expression of POLD2 mRNA (PMID 25613284)
- [Tetradecanoylphorbol Acetate co-treated with Ionomycin] results in increased expression of POLD3 mRNA (PMID 25613284)
- [Tetradecanoylphorbol Acetate co-treated with Ionomycin] results in decreased expression of POLD4 mRNA (PMID 25613284)
- [Tetradecanoylphorbol Acetate co-treated with Ionomycin] results in increased expression of POLE mRNA (PMID 25613284)
- [Tetradecanoylphorbol Acetate co-treated with Ionomycin] results in increased expression of POLE2 mRNA (PMID 25613284)
- [Tetradecanoylphorbol Acetate co-treated with Ionomycin] affects the expression of POLG2 mRNA (PMID 25613284)
- [Tetradecanoylphorbol Acetate co-treated with Ionomycin] results in decreased expression of POLI mRNA (PMID 25613284)
- [Tetradecanoylphorbol Acetate co-treated with Ionomycin] results in increased expression of POLQ mRNA (PMID 25613284)
- [Tetradecanoylphorbol Acetate co-treated with Ionomycin] results in increased expression of POLR1B mRNA (PMID 25613284)
- [Tetradecanoylphorbol Acetate co-treated with Ionomycin] results in increased expression of POLR1C mRNA (PMID 25613284)
- [Tetradecanoylphorbol Acetate co-treated with Ionomycin] results in increased expression of POLR1E mRNA (PMID 25613284)
- [Tetradecanoylphorbol Acetate co-treated with Ionomycin] results in increased expression of POLR1F mRNA (PMID 25613284)
- [Tetradecanoylphorbol Acetate co-treated with Ionomycin] results in increased expression of POLR1H mRNA (PMID 25613284)
- [Tetradecanoylphorbol Acetate co-treated with Ionomycin] results in increased expression of POLR2F mRNA (PMID 25613284)
- [Tetradecanoylphorbol Acetate co-treated with Ionomycin] results in increased expression of POLR2G mRNA (PMID 25613284)
- [Tetradecanoylphorbol Acetate co-treated with Ionomycin] results in increased expression of POLR2H mRNA (PMID 25613284)
- [Tetradecanoylphorbol Acetate co-treated with Ionomycin] results in decreased expression of POLR2J mRNA (PMID 25613284)
- [Tetradecanoylphorbol Acetate co-treated with Ionomycin] results in increased expression of POLR3D mRNA (PMID 25613284)
- [Tetradecanoylphorbol Acetate co-treated with Ionomycin] results in increased expression of POLR3E mRNA (PMID 25613284)
- [Tetradecanoylphorbol Acetate co-treated with Ionomycin] results in increased expression of POLR3F mRNA (PMID 25613284)
- [Tetradecanoylphorbol Acetate co-treated with Ionomycin] results in increased expression of POLR3G mRNA (PMID 25613284)
- [Tetradecanoylphorbol Acetate co-treated with Ionomycin] results in decreased expression of POLR3GL mRNA (PMID 25613284)
- [Tetradecanoylphorbol Acetate co-treated with Ionomycin] results in increased expression of POLR3H mRNA (PMID 25613284)
- [Tetradecanoylphorbol Acetate co-treated with Ionomycin] results in increased expression of POMGNT1 mRNA (PMID 25613284)
- [Tetradecanoylphorbol Acetate co-treated with Ionomycin] results in increased expression of POMP mRNA (PMID 25613284)
- [Tetradecanoylphorbol Acetate co-treated with Ionomycin] results in decreased expression of PON3 mRNA (PMID 25613284)
- [Tetradecanoylphorbol Acetate co-treated with Ionomycin] results in increased expression of POP5 mRNA (PMID 25613284)
- [Tetradecanoylphorbol Acetate co-treated with Ionomycin] results in increased expression of POU2F2 mRNA (PMID 25613284)
- [Tetradecanoylphorbol Acetate co-treated with Ionomycin] results in increased expression of PPA1 mRNA (PMID 25613284)
- [Tetradecanoylphorbol Acetate co-treated with Ionomycin] results in increased expression of PPAP2A mRNA (PMID 25613284)
- [Tetradecanoylphorbol Acetate co-treated with Ionomycin] results in decreased expression of PPARGC1A mRNA (PMID 25613284)
- [Tetradecanoylphorbol Acetate co-treated with Ionomycin] affects the expression of PPARGC1B mRNA (PMID 25613284)
- [Tetradecanoylphorbol Acetate co-treated with Ionomycin] results in increased expression of PPAT mRNA (PMID 25613284)
- [Tetradecanoylphorbol Acetate co-treated with Ionomycin] results in decreased expression of PPCDC mRNA (PMID 25613284)
- [Tetradecanoylphorbol Acetate co-treated with Ionomycin] results in decreased expression of PPFIBP2 mRNA (PMID 25613284)
- [Tetradecanoylphorbol Acetate co-treated with Ionomycin] results in increased expression of PPHLN1 mRNA (PMID 25613284)
- [Tetradecanoylphorbol Acetate co-treated with Ionomycin] results in increased expression of PPID mRNA (PMID 25613284)
- [Tetradecanoylphorbol Acetate co-treated with Ionomycin] results in increased expression of PPIF mRNA (PMID 25613284)
- [Tetradecanoylphorbol Acetate co-treated with Ionomycin] results in increased expression of PPIG mRNA (PMID 25613284)
- [Tetradecanoylphorbol Acetate co-treated with Ionomycin] results in increased expression of PPIL1 mRNA (PMID 25613284)
- [Tetradecanoylphorbol Acetate co-treated with Ionomycin] affects the expression of PPIL3 mRNA (PMID 25613284)
- [Tetradecanoylphorbol Acetate co-treated with Ionomycin] results in increased expression of PPIL4 mRNA (PMID 25613284)
- [Tetradecanoylphorbol Acetate co-treated with Ionomycin] results in increased expression of PPIP5K2 mRNA (PMID 25613284)
- [Tetradecanoylphorbol Acetate co-treated with Ionomycin] results in increased expression of PPM1G mRNA (PMID 25613284)
- [Tetradecanoylphorbol Acetate co-treated with Ionomycin] results in decreased expression of PPP1CA mRNA (PMID 25613284)
- [Tetradecanoylphorbol Acetate co-treated with Ionomycin] results in decreased expression of PPP1CB mRNA (PMID 25613284)
- [Tetradecanoylphorbol Acetate co-treated with Ionomycin] results in increased expression of PPP1CC mRNA (PMID 25613284)
- [Tetradecanoylphorbol Acetate co-treated with Ionomycin] results in decreased expression of PPP1R12A mRNA (PMID 25613284)
- [Tetradecanoylphorbol Acetate co-treated with Ionomycin] results in decreased expression of PPP1R13B mRNA (PMID 25613284)
- [Tetradecanoylphorbol Acetate co-treated with Ionomycin] affects the expression of PPP1R15A mRNA (PMID 25613284)
- [Tetradecanoylphorbol Acetate co-treated with Ionomycin] results in decreased expression of PPP1R18 mRNA (PMID 25613284)
- [Tetradecanoylphorbol Acetate co-treated with Ionomycin] results in increased expression of PPP1R2 mRNA (PMID 25613284)
- [Tetradecanoylphorbol Acetate co-treated with Ionomycin] results in decreased expression of PPP1R35 mRNA (PMID 25613284)
- [Tetradecanoylphorbol Acetate co-treated with Ionomycin] results in increased expression of PPP2R3C mRNA (PMID 25613284)
- [Tetradecanoylphorbol Acetate co-treated with Ionomycin] results in decreased expression of PPP2R5A mRNA (PMID 25613284)
- [Tetradecanoylphorbol Acetate co-treated with Ionomycin] results in decreased expression of PPP2R5C mRNA (PMID 25613284)
- [Tetradecanoylphorbol Acetate co-treated with Ionomycin] results in increased expression of PPP2R5D mRNA (PMID 25613284)
- [Tetradecanoylphorbol Acetate co-treated with Ionomycin] results in decreased expression of PPP3CC mRNA (PMID 25613284)
- [Tetradecanoylphorbol Acetate co-treated with Ionomycin] results in increased expression of PPRC1 mRNA (PMID 25613284)
- [Tetradecanoylphorbol Acetate co-treated with Ionomycin] results in increased expression of PPTC7 mRNA (PMID 25613284)
- [Tetradecanoylphorbol Acetate co-treated with Ionomycin] results in increased expression of PQBP1 mRNA (PMID 25613284)
- [Tetradecanoylphorbol Acetate co-treated with Ionomycin] results in decreased expression of PRADC1 mRNA (PMID 25613284)
- [Tetradecanoylphorbol Acetate co-treated with Ionomycin] results in decreased expression of PRAM1 mRNA (PMID 25613284)
- [Tetradecanoylphorbol Acetate co-treated with Ionomycin] results in increased expression of PRC1 mRNA (PMID 25613284)
